Pathway figure: H2S biosynthesis and degradation, along with a comparison of pathways that contribute to protein S-sulfhydration and S-nitrosylation
Paper: S-sulfhydration/desulfhydration and S-nitrosylation/denitrosylation: A Common Paradigm for Gasotransmitter Signaling by H2S and NO. Changyuan Lu, et al. Methods. ;62(2):177-181. PMC3923419, F1

Caption: H2S biosynthesis and degradation, along with a comparison of pathways that contribute to protein S-sulfhydration and S-nitrosylation. The schematic depicts enzymatic pathways that are responsible for endogenous H2S production, formation of low-molecular-weight and proteinaceous persulfides and the mitochondrial pathway for persulfide degradation. Notably, in addition to endogenous mammalian enzymes, sulfate-reducing bacteria (SRB) of the colon are major contributors to H2S generation in vivo. Abbreviations: CSE, cystathionine γ-lyase; CBS, cystathionine β-synthase ; MST, mercaptopyruvate sulfurtransferase; SQR, sulfide quinone reductase; ETHE1, persulfide dioxygenase; TST, thiosulfate sulfur transferase (a.k.a. rhodanese).
